TBK1 activation via TRAF3 autoubiquitination (Human)
GO-CAM causal activity model. Organism: Homo sapiens.

Activities:
1. molecular adaptor activity, enabled by TICAM2 [PMID 28630139]
   input: TICAM1 [PMID 28630139]
   occurs in: endosome [PMID 28630139]
   part of: positive regulation of type I interferon production [PMID 25385819]
   directly positively regulates (+) step 2 (TICAM1 molecular adaptor activity)
2. molecular adaptor activity, enabled by TICAM1 [PMID 12471095]
   input: TRAF3 [PMID 28049150]
   occurs in: endosome [PMID 18222170]
   part of: positive regulation of type I interferon production [PMID 28049150]
   directly positively regulates (+) step 3 (TRAF3 ubiquitin protein ligase activity) [PMID 19898473]
3. ubiquitin protein ligase activity, enabled by TRAF3 [PMID 19898473]
   input: TRAF3 [PMID 19898473]
   occurs in: endosome [PMID 18222170]
   part of: positive regulation of type I interferon production [PMID 19898473]
   directly positively regulates (+) step 7 (TBK1 protein serine/threonine kinase activity) [PMID 28049150]
4. molecular adaptor activity, enabled by MAVS [PMID 16858409]
   input: TRAF3IP3 [PMID 16858409]
   occurs in: mitochondrion [PMID 31390091]
   part of: positive regulation of type I interferon production [PMID 16858409]
   directly positively regulates (+) step 5 (TRAF3IP3 molecular adaptor activity) [PMID  31390091, PMID 31390091]
5. molecular adaptor activity, enabled by TRAF3IP3 [PMID 31390091]
   input: TRAF3 [PMID 31390091]
   occurs in: mitochondrion [PMID 31390091]
   part of: positive regulation of type I interferon production [PMID 31390091]
   directly positively regulates (+) step 6 (TRAF3 ubiquitin protein ligase activity) [PMID 31390091]
6. ubiquitin protein ligase activity, enabled by TRAF3 [PMID 19898473]
   input: TRAF3 [PMID 19898473]
   occurs in: mitochondrion [PMID 16858409]
   part of: positive regulation of type I interferon production [PMID 19898473]
   directly positively regulates (+) step 7 (TBK1 protein serine/threonine kinase activity)
7. protein serine/threonine kinase activity, enabled by TBK1 [PMID 14703513]
   input: IRF3 [PMID 14703513]
   occurs in: cytoplasm [PMID 14703513]
   part of: positive regulation of type I interferon production [PMID 14703513]

Gene products: IRF3, MAVS, TBK1, TICAM1, TICAM2, TRAF3, TRAF3IP3